EC 2.7.11.4: [3-methyl-2-oxobutanoate dehydrogenase (acetyl-transferring)] kinase (BRENDA) (part 1 of 2)
BRENDA pathways: valine metabolism
MetaCyc pathways: L-valine degradation I; even iso-branched-chain fatty acid biosynthesis

Reed, L.J.; Damuni, Z.; Merryfield, M.L. Regulation of mammalian pyruvate and branched-chain alpha-keto acid dehydrogenase complexes by phosphorylation-dephosphorylation (1985), Curr. Top. Cell. Regul., 27, 41-49.
Organisms: Bos taurus, Oryctolagus cuniculus, Rattus norvegicus
Natural substrates and products: ATP + [3-methyl-2-oxobutanoate dehydrogenase (lipoamide)] -> ADP + [3-methyl-2-oxobutanoate dehydrogenase (lipoamide)] phosphate (phosphorylation inactivates EC 1.2.4.4) [Rattus norvegicus, Bos taurus, Oryctolagus cuniculus]
Substrates and products: ATP + [3-methyl-2-oxobutanoate dehydrogenase (lipoamide)] -> ADP + [3-methyl-2-oxobutanoate dehydrogenase (lipoamide)] phosphate (2 Ser-residues in E1-alpha-subunit) [Rattus norvegicus, Bos taurus, Oryctolagus cuniculus]
Activators (+): histone H3 (1.5 to 3fold) [Oryctolagus cuniculus]; poly-L-arginine (1.5 to 3fold) [Oryctolagus cuniculus]; poly-L-lysine (1.5 to 3fold) [Oryctolagus cuniculus]; protamine (1.5 to 3fold) [Oryctolagus cuniculus]
Inhibitors (-): acyl-CoA [Oryctolagus cuniculus]; ADP (50% inhibition at 0.4 mM, inhibition can be reversed by 2 mM Mg2+) [Bos taurus, Oryctolagus cuniculus, Rattus norvegicus]; ATP (50% inhibition at 0.2 mM, inhibition can be reversed by 2 mM Mg2+) [Oryctolagus cuniculus]; ATP [Rattus norvegicus]; branched-chain 2-oxo acids [Bos taurus, Oryctolagus cuniculus, Rattus norvegicus]; CDP (50% inhibition at 0.4 mM, inhibition can be reversed by 2 mM Mg2+) [Oryctolagus cuniculus]; CoA [Oryctolagus cuniculus]; CTP (50% inhibition at 0.25 mM, inhibition can be reversed by 2 mM Mg2+) [Oryctolagus cuniculus]; GDP (50% inhibition at 0.2 mM, inhibition can be reversed by 2 mM Mg2+) [Oryctolagus cuniculus]; GTP (50% inhibition at 0.06 mM, inhibition can be reversed by 2 mM Mg2+) [Oryctolagus cuniculus]; heparin (50% inhibition at 0.002 mM) [Oryctolagus cuniculus]; no inhibition by coenzyme A; no inhibition by isovaleryl-CoA [Bos taurus]; no inhibition by isovaleryl-CoA [Oryctolagus cuniculus, Rattus norvegicus]; thiamine diphosphate [Bos taurus, Oryctolagus cuniculus, Rattus norvegicus]; UDP (50% inhibition at 0.25 mM, inhibition can be reversed by 2 mM Mg2+) [Oryctolagus cuniculus]; UTP (50% inhibition at 0.1 mM, inhibition can be reversed by 2 mM Mg2+) [Oryctolagus cuniculus]
Localisation: mitochondrion [Rattus norvegicus, Bos taurus, Oryctolagus cuniculus]
Source tissue: kidney [Rattus norvegicus, Bos taurus, Oryctolagus cuniculus]
Molecular weight: 460000 Da (gel filtration) [Oryctolagus cuniculus]

Lau, K.S.; Cooper, A.J.L.; Chuang, D.T. Inhibition of the bovine branched-chain 2-oxo acid dehydrogenase complex and its kinase by arylidenepyruvates (1990), Biochim. Biophys. Acta, 1038, 360-366.
Organisms: Bos taurus
Natural substrates and products: ATP + [3-methyl-2-oxobutanoate dehydrogenase (lipoamide)] -> ADP + [3-methyl-2-oxobutanoate dehydrogenase (lipoamide)] phosphate (regulatory enzyme of branched-chain 2-oxoacid dehydrogenase complex); ATP + [3-methyl-2-oxobutanoate dehydrogenase (lipoamide)] -> ADP + [3-methyl-2-oxobutanoate dehydrogenase (lipoamide)] phosphate (phosphorylation inactivates EC 1.2.4.4)
Substrates and products: ATP + [3-methyl-2-oxobutanoate dehydrogenase (lipoamide)] -> ADP + [3-methyl-2-oxobutanoate dehydrogenase (lipoamide)] phosphate
Inhibitors (-): 4-(2-Thienyl)-2-oxo-3-butenoate (2 mM); 4-(3-Thienyl)-2-oxo-3-butenoate (2 mM); Furfurylidenepyruvate (1.85 mM)
Ki: 4.5 mM for Furfurylidenepyruvate
Localisation: mitochondrion
Source tissue: liver
Temperature optimum: 37 °C (assay at)

Harris, R.A.; Kuntz, M.J.; Simpson, R. Inhibition of branched-chain alpha-keto acid dehydrogenase kinase by alpha-chloroisocaproate (1988), Methods Enzymol., 166, 114-123.
Organisms: Oryctolagus cuniculus, Rattus norvegicus
Natural substrates and products: ATP + [3-methyl-2-oxobutanoate dehydrogenase (lipoamide)] -> ADP + [3-methyl-2-oxobutanoate dehydrogenase (lipoamide)] phosphate (branched-chain amino acid metabolism) [Rattus norvegicus, Oryctolagus cuniculus]; ATP + [3-methyl-2-oxobutanoate dehydrogenase (lipoamide)] -> ADP + [3-methyl-2-oxobutanoate dehydrogenase (lipoamide)] phosphate (phosphorylation inactivates EC 1.2.4.4) [Rattus norvegicus, Oryctolagus cuniculus]
Substrates and products: ATP + [3-methyl-2-oxobutanoate dehydrogenase (lipoamide)] -> ADP + [3-methyl-2-oxobutanoate dehydrogenase (lipoamide)] phosphate (2 Ser-residues in E1-alpha-subunit) [Rattus norvegicus, Oryctolagus cuniculus]
Inhibitors (-): 2-Chloroisohexanoate (no inhibition by (R)(-)-2-chloroisopentanoate; potassium phosphate increases sensitivity to this inhibitor) [Oryctolagus cuniculus]; 2-Chloroisohexanoate (no inhibition by (R)(-)-2-chloroisopentanoate; potassium phosphate increases sensitivity to this inhibitor; (R)(+)-isomer is twice as effective as (S)(-)-isomer; site-specific inhibitor) [Rattus norvegicus]; 2-oxo-3-methylpentanoate (more effective than 2-oxoisopentanoate) [Oryctolagus cuniculus, Rattus norvegicus]; 2-oxoisocaproate (more effective than 2-oxo-3-methylpentanoate and 2-oxoisopentanoate) [Oryctolagus cuniculus, Rattus norvegicus]; 2-oxoisopentanoate (less effective than 2-oxoisohexanoate and 2-oxo-3-methylpentanoate) [Oryctolagus cuniculus, Rattus norvegicus]; Dichloroacetate (weak) [Oryctolagus cuniculus, Rattus norvegicus]; no inhibition by 2-chloropropionate [Oryctolagus cuniculus, Rattus norvegicus]
Ki: 0.5 mM for 2-Chloroisohexanoate (37°C) [Rattus norvegicus]
Source tissue: hepatocyte [Rattus norvegicus]; liver [Rattus norvegicus, Oryctolagus cuniculus]

Paxton, R. Branched-chain alpha-keto acid dehydrogenase and its kinase from rabbit liver and heart (1988), Methods Enzymol., 166, 313-320.
Organisms: Bos taurus, Oryctolagus cuniculus, Rattus norvegicus
Natural substrates and products: ATP + [3-methyl-2-oxobutanoate dehydrogenase (lipoamide)] -> ADP + [3-methyl-2-oxobutanoate dehydrogenase (lipoamide)] phosphate (phosphorylation inactivates EC 1.2.4.4) [Rattus norvegicus, Bos taurus, Oryctolagus cuniculus]
Substrates and products: ATP + [3-methyl-2-oxobutanoate dehydrogenase (lipoamide)] -> ADP + [3-methyl-2-oxobutanoate dehydrogenase (lipoamide)] phosphate (2 Ser-residues in E1-alpha-subunit) [Rattus norvegicus, Bos taurus, Oryctolagus cuniculus]; ATP + [3-methyl-2-oxobutanoate dehydrogenase (lipoamide)] -> ADP + [3-methyl-2-oxobutanoate dehydrogenase (lipoamide)] phosphate (incorporates 0.75 mol phosphate per mol phosphorylation site and 1.5 mol/mol alpha-subunit) [Oryctolagus cuniculus]
Metals and ions: EGTA (activation, presumably by chelation of Ca2+) [Oryctolagus cuniculus]; Mg2+ [Rattus norvegicus, Bos taurus]; Mg2+ (maximum activity at 1.5 mM, inhibits above 1.5 mM) [Oryctolagus cuniculus]
Inhibitors (-): 2-Chloroisohexanoate [Bos taurus, Oryctolagus cuniculus, Rattus norvegicus]; 2-oxo-3-methylpentanoate [Oryctolagus cuniculus, Rattus norvegicus]; 2-oxobutanoate [Oryctolagus cuniculus]; 2-oxohexanedioate [Bos taurus, Oryctolagus cuniculus, Rattus norvegicus]; 2-Oxohexanoate [Oryctolagus cuniculus]; 2-oxoisocaproate [Bos taurus, Oryctolagus cuniculus, Rattus norvegicus]; 2-oxoisopentanoate [Oryctolagus cuniculus, Rattus norvegicus]; 2-oxopentanoate [Bos taurus, Oryctolagus cuniculus]; 4-hydroxyphenylpyruvate [Oryctolagus cuniculus]; acetoacetyl-CoA [Bos taurus, Oryctolagus cuniculus, Rattus norvegicus]; ADP [Bos taurus, Rattus norvegicus]; ADP (competitive) [Oryctolagus cuniculus]; Ca2+ (weak) [Oryctolagus cuniculus]; Clofibric acid [Oryctolagus cuniculus]; Dichloroacetate [Oryctolagus cuniculus, Rattus norvegicus]; heparin [Oryctolagus cuniculus]; isobutyryl-CoA [Oryctolagus cuniculus]; isovaleryl-CoA [Oryctolagus cuniculus]; malonyl-CoA [Oryctolagus cuniculus]; methylmalonyl-CoA [Bos taurus, Oryctolagus cuniculus, Rattus norvegicus]; Mg2+ (at concentrations above 1.5 mM, activation below) [Oryctolagus cuniculus]; n-Octanoate [Bos taurus, Oryctolagus cuniculus, Rattus norvegicus]; NADP+ [Oryctolagus cuniculus]; phenylacetate [Oryctolagus cuniculus]; Phenyllactate [Oryctolagus cuniculus]; pyruvate [Oryctolagus cuniculus]
Ki: 0.13 mM for ADP (pH 7.35, 20°C) [Oryctolagus cuniculus]
KM: 0.025 mM for ATP (pH 7.35, 20°C) [Oryctolagus cuniculus]
Localisation: mitochondrion (part of intramitochondrial branched-chain 2-oxoacid dehydrogenase complex) [Rattus norvegicus, Bos taurus, Oryctolagus cuniculus]
Source tissue: brain [Oryctolagus cuniculus]; heart [Rattus norvegicus]; kidney [Rattus norvegicus, Bos taurus]; kidney (cortex) [Oryctolagus cuniculus]; liver [Rattus norvegicus, Bos taurus, Oryctolagus cuniculus]; skeletal muscle [Rattus norvegicus, Oryctolagus cuniculus]
Molecular weight: 2000000 Da (above 2000000, gel filtration) [Oryctolagus cuniculus]
pH optimum: in decreasing order of activity: HEPES, potassium phosphate, imidazole, 3-(N-morpholino)ethane buffer [Oryctolagus cuniculus]; 7.5 [Oryctolagus cuniculus]
Purification: alpha-ketoacid dehydrogenase complex [Oryctolagus cuniculus]

Paxton, R.; Harris, R.A. Isolation of rabbit liver branched chain alpha-ketoacid dehydrogenase and regulation by phosphorylation (1982), J. Biol. Chem., 257, 14433-14439.
Organisms: Oryctolagus cuniculus
Natural substrates and products: ATP + [3-methyl-2-oxobutanoate dehydrogenase (lipoamide)] -> ADP + [3-methyl-2-oxobutanoate dehydrogenase (lipoamide)] phosphate (phosphorylation inactivates EC 1.2.4.4)
Substrates and products: ATP + [3-methyl-2-oxobutanoate dehydrogenase (lipoamide)] -> ADP + [3-methyl-2-oxobutanoate dehydrogenase (lipoamide)] phosphate (GTP cannot replace ATP); ATP + [3-methyl-2-oxobutanoate dehydrogenase (lipoamide)] -> ADP + [3-methyl-2-oxobutanoate dehydrogenase (lipoamide)] phosphate (phosphorylates exclusively MW 47000 subunit of substrate)
Cofactors: Calmodulin (activation)
Metals and ions: EGTA (0.1 mM); Mg2+ (requirement, actual substrate: MgATP2-); Mg2+ (Km-value: 0.025 mM); no activation by Ca2+
Inhibitors (-): ADP (kinetics); Ca2+; Dichloroacetate (ATP slightly protects); no inhibition by GTP
Ki: 0.13 mM for ADP (pH 7.5, 30°C)
KM: 0.025 mM for ATP (pH 7.5, 30°C)
Source tissue: liver
Molecular weight: 2000000 Da (above 2000000, gel filtration)
pH optimum: HEPES-potassium buffer promotes higher activity than imidazole-chloride, 4-morpholinopropanesulfonic acid-potassium or potassium phosphate buffer; 7.1
pH range: 6.5-8.3 (about half-maximal activity at pH 6.5 and 8.3)
Temperature optimum: 37 °C (assay at)
Purification: alpha-ketoacid dehydrogenase complex

Hawes, J.W.; Schnepf, R.J.; Jenkins, A.E.; Shimomura, Y.; Popov, K.M.; Harris, R.A. Roles of amino acid residues surrounding phosphorylation site 1 and branched-chain alpha-ketoacid dehydrogenase (BCKDH) in catalysis and phosphorylation site recognition by BCKDH kinase (1995), J. Biol. Chem., 270, 31071-31076.
Organisms: Rattus norvegicus
Substrates and products: ATP + [3-methyl-2-oxobutanoate dehydrogenase (lipoamide)] -> ADP + [3-methyl-2-oxobutanoate dehydrogenase (lipoamide)] phosphate; R288A mutant of E1 is not phosphorylated by the enzyme
Inhibitors (-): thiamine diphosphate (inhibits phosphorylation of wild-type E1, mutant E1-S303A and mutant E1-D296A/S303A, but not phosphorylation of mutant E1-H292A)

Odessey, R. Purification of rat kidney branched-chain oxo acid dehydrogenase complex with endogenous kinase activity (1982), Biochem. J., 204, 353-356.
Organisms: Rattus norvegicus
Natural substrates and products: ATP + [3-methyl-2-oxobutanoate dehydrogenase (lipoamide)] -> ADP + [3-methyl-2-oxobutanoate dehydrogenase (lipoamide)] phosphate (phosphorylation inactivates EC 1.2.4.4)
Substrates and products: ATP + [3-methyl-2-oxobutanoate dehydrogenase (lipoamide)] -> ADP + [3-methyl-2-oxobutanoate dehydrogenase (lipoamide)] phosphate (Ser-residues of MW 46000-subunit)
Inhibitors (-): ATP
Localisation: mitochondrion
Source tissue: kidney
Temperature optimum: 37 °C (assay at)
Purification: alpha-ketoacid dehydrogenase complex
Names used: kinase activity is an intrinsic activity of branched-chain oxo acid dehydrogenase complex

Lau, K.S.; Fatania, H.R.; Randle, P.J. Regulation of the branched chain 2-oxoacid dehydrogenase kinase reaction (1982), FEBS Lett., 144, 57-62.
Organisms: Bos taurus
Natural substrates and products: ATP + [3-methyl-2-oxobutanoate dehydrogenase (lipoamide)] -> ADP + [3-methyl-2-oxobutanoate dehydrogenase (lipoamide)] phosphate (phosphorylation inactivates EC 1.2.4.4)
Substrates and products: ATP + [3-methyl-2-oxobutanoate dehydrogenase (acetyl-transferring)] -> ADP + [3-methyl-2-oxobutanoate dehydrogenase (acetyl-transferring)] phosphate; ATP + [3-methyl-2-oxobutanoate dehydrogenase (lipoamide)] -> ADP + [3-methyl-2-oxobutanoate dehydrogenase (lipoamide)] phosphate (phosphorylates alpha-subunit of multienzyme complex component E1); ATP + [3-methyl-2-oxobutanoate dehydrogenase (lipoamide)] -> ADP + [3-methyl-2-oxobutanoate dehydrogenase (lipoamide)] phosphate (Ser-residues of MW 46000-subunit)
Metals and ions: Mg2+ (requirement, actual substrate: MgATP2-)
Inhibitors (-): 2-oxoisocaproate; 3-methyl-2-oxobutanoate; 4-methyl-2-oxopentanoate; ADP; branched-chain 2-oxo acids; diphosphate; MgATP2-; no inhibition by acetyl-CoA; no inhibition by coenzyme A; thiamine; thiamine diphosphate
Ki: 0.00027 mM for ADP (pH 7.5, 30°C); 0.00048 mM for 4-methyl-2-oxopentanoate (pH 7.5, 30°C); 0.00092 mM for 2-oxoisocaproate (pH 7.5, 30°C); 0.004 mM for diphosphate (pH 7.5, 30°C); 0.0059 mM for thiamine (pH 7.5, 30°C); 0.0089 mM for 4-methyl-2-oxopentanoate (pH 7.5, 30°C)
KM: 0.0126 mM for ATP (pH 7.5, 30°C); 0.0126 mM for ATP (ATP in form of MgATP2-)
Localisation: mitochondrion
Source tissue: kidney
Temperature optimum: 30 °C (assay at)
pH stability: 7 (loss of activity during purification at pH-values below 7)

Lawson, R.; Cook, K.G.; Yeaman, S.J. Rapid purification of bovine kidney branched-chain 2-oxoacid dehydrogenase complex containing endogenous kinase activity (1982), FEBS Lett., 157, 54-58.
Organisms: Bos taurus
Natural substrates and products: ATP + [3-methyl-2-oxobutanoate dehydrogenase (lipoamide)] -> ADP + [3-methyl-2-oxobutanoate dehydrogenase (lipoamide)] phosphate (phosphorylation inactivates EC 1.2.4.4)
Substrates and products: ATP + [3-methyl-2-oxobutanoate dehydrogenase (lipoamide)] -> ADP + [3-methyl-2-oxobutanoate dehydrogenase (lipoamide)] phosphate (phosphorylates alpha-subunit of multienzyme complex component E1); ATP + [3-methyl-2-oxobutanoate dehydrogenase (lipoamide)] -> ADP + [3-methyl-2-oxobutanoate dehydrogenase (lipoamide)] phosphate (incorporates 0.8 mol phosphate/mol alpha-subunit)
Metals and ions: Mg2+ (requirement, actual substrate: MgATP2-)
Localisation: mitochondrion
Source tissue: kidney
Purification: copurifies with EC 1.2.4.4

Cook, K.G.; Lawson, R.; Yeaman, S.J. Multi-site phosphorylation of bovine kidney branched-chain 2-oxoacid dehydrogenase complex (1982), FEBS Lett., 157, 59-62.
Organisms: Bos taurus
Natural substrates and products: ATP + [3-methyl-2-oxobutanoate dehydrogenase (lipoamide)] -> ADP + [3-methyl-2-oxobutanoate dehydrogenase (lipoamide)] phosphate (phosphorylation inactivates EC 1.2.4.4)
Substrates and products: ATP + [3-methyl-2-oxobutanoate dehydrogenase (lipoamide)] -> ADP + [3-methyl-2-oxobutanoate dehydrogenase (lipoamide)] phosphate (phosphorylates alpha-subunit of multienzyme complex component E1 and additional sites not associated with inactivation of the enzyme)
Source tissue: kidney

Paxton, R.; Harris, R.A. Clofibric acid, phenylpyruvate, and dichloroacetate inhibition of branched-chain alpha-ketoacid dehydrogenase kinase in vitro and in perfused rat heart (1984), Arch. Biochem. Biophys., 231, 58-66.
Organisms: Oryctolagus cuniculus, Rattus norvegicus
Natural substrates and products: ATP + [3-methyl-2-oxobutanoate dehydrogenase (lipoamide)] -> ADP + [3-methyl-2-oxobutanoate dehydrogenase (lipoamide)] phosphate (phosphorylation inactivates EC 1.2.4.4) [Rattus norvegicus, Oryctolagus cuniculus]
Substrates and products: ATP + [3-methyl-2-oxobutanoate dehydrogenase (lipoamide)] -> ADP + [3-methyl-2-oxobutanoate dehydrogenase (lipoamide)] phosphate [Rattus norvegicus, Oryctolagus cuniculus]
Inhibitors (-): 4-hydroxyphenylacetate [Oryctolagus cuniculus]; 4-hydroxyphenyllactate (weak) [Oryctolagus cuniculus]; 4-hydroxyphenylpyruvate (very weak: 3-hydroxyphenylpyruvate) [Oryctolagus cuniculus]; acetate (weak, in vivo and in vitro) [Oryctolagus cuniculus]; Clofibric acid (in vivo and in vitro) [Oryctolagus cuniculus]; Dichloroacetate [Oryctolagus cuniculus, Rattus norvegicus]; no inhibition by lactate [Oryctolagus cuniculus]; phenylacetate (strong) [Oryctolagus cuniculus]; Phenyllactate (strong) [Oryctolagus cuniculus]; phenylpyruvate (in vivo and in vitro) [Oryctolagus cuniculus]; pyruvate (weak) [Oryctolagus cuniculus]
Source tissue: heart [Rattus norvegicus]; liver [Rattus norvegicus, Oryctolagus cuniculus]

Paxton, R.; Harris, R.A. Regulation of branched-chain alpha-ketoacid dehydrogenase kinase (1984), Arch. Biochem. Biophys., 231, 48-57.
Organisms: Oryctolagus cuniculus
Natural substrates and products: ATP + [3-methyl-2-oxobutanoate dehydrogenase (lipoamide)] -> ADP + [3-methyl-2-oxobutanoate dehydrogenase (lipoamide)] phosphate (phosphorylation inactivates EC 1.2.4.4)
Substrates and products: ATP + [3-methyl-2-oxobutanoate dehydrogenase (lipoamide)] -> ADP + [3-methyl-2-oxobutanoate dehydrogenase (lipoamide)] phosphate
Inhibitors (-): 2-Chloroisohexanoate; 2-oxo-3-methylpentanoate; 2-Oxohexanoate; 2-oxoisocaproate (kinetics, 40% inhibition at 0.065 mM); 2-oxoisopentanoate; 2-oxopentanoate (kinetics); acetoacetyl-CoA (40% inhibition at 0.01 mM); heparin (40% inhibition at 0.012 mg/ml); isobutyryl-CoA; isovaleryl-CoA; malonyl-CoA; methylmalonyl-CoA (40% inhibition at 0.2 mM); no inhibition by acetate; no inhibition by acetyl-CoA; no inhibition by lactate; no inhibition by methylcrotonyl-CoA, beta-hydroxy-beta-methylglutaryl-CoA, crotonyl-CoA, octanoyl-CoA, succinyl-CoA, propionyl-CoA, 0.1 mM each, propionate, beta-hydroxybutyrate, acetoacetate, malonate, alpha-ketomalonate, succinate, citrate, oxaloacetate, FAD+, NADPH, 2 mM; no inhibition by NADH, NAD+ 1 mM each; n-Octanoate (40% inhibition at 0.5 mM); NADP+ (40% inhibition at 1.5 mM)
Source tissue: liver
Temperature optimum: 37 °C (assay at)

Harris, R.A.; Paxton, R.; DePaoli-Roach, A. Inhibition of branched chain alpha-ketoacid dehydrogenase kinase activity by alpha-chloroisocaproate (1982), J. Biol. Chem., 257, 13915-13918.
Organisms: Oryctolagus cuniculus
Natural substrates and products: ATP + [3-methyl-2-oxobutanoate dehydrogenase (lipoamide)] -> ADP + [3-methyl-2-oxobutanoate dehydrogenase (lipoamide)] phosphate (phosphorylation inactivates EC 1.2.4.4)
Substrates and products: ATP + [3-methyl-2-oxobutanoate dehydrogenase (lipoamide)] -> ADP + [3-methyl-2-oxobutanoate dehydrogenase (lipoamide)] phosphate
Inhibitors (-): 2-Chloroisohexanoate (ATP does not protect; i.e. 2-chloro-4-methylpentanoate, strong); Dichloroacetate; no inhibition by DL-leucine; pyruvate
Source tissue: liver
Temperature optimum: 37 °C (assay at)

Shimomura, Y.; Kuntz, M.J.; Suzuki, M.; Ozawa, T.; Harris, R.A. Monovalent cations and inorganic phosphate alter branched-chain alpha-ketoacid dehydrogenase-kinase activity and inhibitor sensitivity (1988), Arch. Biochem. Biophys., 266, 210-218.
Organisms: Rattus norvegicus
Natural substrates and products: ATP + [3-methyl-2-oxobutanoate dehydrogenase (lipoamide)] -> ADP + [3-methyl-2-oxobutanoate dehydrogenase (lipoamide)] phosphate (phosphorylation inactivates EC 1.2.4.4)
Substrates and products: ATP + [3-methyl-2-oxobutanoate dehydrogenase (lipoamide)] -> ADP + [3-methyl-2-oxobutanoate dehydrogenase (lipoamide)] phosphate
Metals and ions: K+ (activation, 0.1 M); Mg2+ (requirement, actual substrate: MgATP2-); no activation by Li+, Na+; Rb+ (activation)
Inhibitors (-): 2-Chloroisohexanoate (enhanced by monovalent cations and further enhanced by phosphate)
KM: 0.004 mM for ATP
Specific activity: 0.0247 µmol/min/mg (without added salt)
Localisation: mitochondrial matrix
Source tissue: liver
Temperature optimum: 37 °C (assay at)

Espinal, J.; Beggs, M.; Randle, P.J. Assay of branched-chain alpha-keto acid dehydrogenase kinase in mitochondrial extracts and purified branched-chain alpha-keto acid dehydrogenase complexes (1988), Methods Enzymol., 166, 166-175.
Organisms: Bos taurus, Oryctolagus cuniculus, Rattus norvegicus
Natural substrates and products: ATP + [3-methyl-2-oxobutanoate dehydrogenase (lipoamide)] -> ADP + [3-methyl-2-oxobutanoate dehydrogenase (lipoamide)] phosphate (phosphorylation inactivates EC 1.2.4.4) [Rattus norvegicus, Bos taurus, Oryctolagus cuniculus]
Substrates and products: ATP + [3-methyl-2-oxobutanoate dehydrogenase (acetyl-transferring)] -> ADP + [3-methyl-2-oxobutanoate dehydrogenase (acetyl-transferring)] phosphate [Bos taurus]; ATP + [3-methyl-2-oxobutanoate dehydrogenase (lipoamide)] -> ADP + [3-methyl-2-oxobutanoate dehydrogenase (lipoamide)] phosphate (2 Ser-residues in E1-alpha-subunit) [Rattus norvegicus, Bos taurus, Oryctolagus cuniculus]
Metals and ions: Mg2+ (requirement, actual substrate: MgATP2-) [Rattus norvegicus, Bos taurus, Oryctolagus cuniculus]
Inhibitors (-): 2-(N-Morpholino)propane sulfonate buffer [Bos taurus, Oryctolagus cuniculus, Rattus norvegicus]; 2-oxohexanedioate [Bos taurus, Oryctolagus cuniculus, Rattus norvegicus]; 2-oxopentanoate [Bos taurus, Oryctolagus cuniculus]; acetoacetyl-CoA [Bos taurus, Oryctolagus cuniculus, Rattus norvegicus]; ADP [Bos taurus, Oryctolagus cuniculus, Rattus norvegicus]; methylmalonyl-CoA [Bos taurus, Oryctolagus cuniculus, Rattus norvegicus]; n-Octanoate [Bos taurus, Oryctolagus cuniculus, Rattus norvegicus]; thiamine diphosphate [Bos taurus, Oryctolagus cuniculus, Rattus norvegicus]
Ki: 0.27 mM for ADP (pH 7.5, 30°C) [Bos taurus]
KM: 0.013 mM for ATP (pH 7.5, 30°C) [Bos taurus]; 0.013 mM for ATP (ATP in form of MgATP2-) [Bos taurus]
Specific activity: various assay methods [Rattus norvegicus, Bos taurus, Oryctolagus cuniculus]
Localisation: mitochondrion [Rattus norvegicus, Bos taurus, Oryctolagus cuniculus]
Source tissue: adipocyte [Rattus norvegicus]; heart [Rattus norvegicus]; kidney [Rattus norvegicus, Bos taurus, Oryctolagus cuniculus]; liver [Rattus norvegicus, Bos taurus, Oryctolagus cuniculus]
Stability: precipitation of branched-chain oxo acid dehydrogenase enzyme complex at acid pH-values, especially below 6.5, results in specific loss of kinase activity [Rattus norvegicus, Bos taurus, Oryctolagus cuniculus]
Purification: from liver and heart, homogeneity [Rattus norvegicus]

Shimomura, Y.; Nanaumi, N.; Suzuki, M.; Popov, K.M.; Harris, R.A. Purification and partial characterization of branched-chain alpha-ketoacid dehydrogenase kinase from rat liver and rat heart (1990), Arch. Biochem. Biophys., 283, 293-299.
Organisms: Rattus norvegicus, Rattus norvegicus Sprague-Dawley
Protein: Sprague-Dawley [Rattus norvegicus, Rattus norvegicus Sprague-Dawley]
Natural substrates and products: ATP + [3-methyl-2-oxobutanoate dehydrogenase (lipoamide)] -> ADP + [3-methyl-2-oxobutanoate dehydrogenase (lipoamide)] phosphate (phosphorylation inactivates EC 1.2.4.4) [Rattus norvegicus, Rattus norvegicus Sprague-Dawley]
Substrates and products: ATP + histone II-S -> ? [Rattus norvegicus, Rattus norvegicus Sprague-Dawley]; ATP + [3-methyl-2-oxobutanoate dehydrogenase (lipoamide)] -> ADP + [3-methyl-2-oxobutanoate dehydrogenase (lipoamide)] phosphate [Rattus norvegicus, Rattus norvegicus Sprague-Dawley]
Inhibitors (-): 2-Chloroisohexanoate (50% inhibition at 0.014 mM, no inhibition with histone II-S as substrate) [Rattus norvegicus]; Dichloroacetate (50% inhibition at 1.8 mM) [Rattus norvegicus]
Specific activity: 0.0268 µmol/min/mg (liver enzyme) [Rattus norvegicus]; 0.0357 µmol/min/mg (heart enzyme) [Rattus norvegicus]
Source tissue: heart [Rattus norvegicus]; liver [Rattus norvegicus]
Subunits: x * 44000, SDS-PAGE [Rattus norvegicus]
Molecular weight: 44000 Da (x * 44000, SDS-PAGE) [Rattus norvegicus]
Temperature optimum: 30 °C (assay at) [Rattus norvegicus]
Storage: labile enzyme, best stored at -70°C in the presence of DTT [Rattus norvegicus]
Purification: from purified branched-chain alpha-keto acid dehydrogenase complex [Rattus norvegicus]

Popov, K.M.; Zhao, Y.; Shimomura, Y.; Kuntz, M.J.; Harris, R.A. Branched-chain alpha-ketoacid dehydrogenase kinase. Molecular cloning, expression, and sequence similarity with histidine protein kinases (1992), J. Biol. Chem., 267, 13127-13130.
Organisms: Rattus norvegicus
Substrates and products: ATP + [3-methyl-2-oxobutanoate dehydrogenase (lipoamide)] -> ADP + [3-methyl-2-oxobutanoate dehydrogenase (lipoamide)] phosphate
Localisation: mitochondrion
Source tissue: heart
Molecular weight: 43280 Da (calculated from amino acid sequence)
Cloning: cloned and expressed in Escherichia coli

Lee, H.Y.; Hall, T.B.; Kee, S.M.; Tung, H.Y.L.; Reed, L.J. Purification and properties of branched-chain alpha-keto acid dehydrogenase kinase from bovine kidney (1991), BioFactors, 3, 109-112.
Organisms: Bos taurus
Natural substrates and products: ATP + [3-methyl-2-oxobutanoate dehydrogenase (lipoamide)] -> ADP + [3-methyl-2-oxobutanoate dehydrogenase (lipoamide)] phosphate (phosphorylation inactivates EC 1.2.4.4)
Substrates and products: ATP + [3-methyl-2-oxobutanoate dehydrogenase (lipoamide)] -> ADP + [3-methyl-2-oxobutanoate dehydrogenase (lipoamide)] phosphate
Localisation: mitochondrion
Source tissue: kidney
Subunits: monomer (1 * 43000, uncomplexed kinase, SDS-PAGE)
Molecular weight: 43000 Da (1 * 43000, uncomplexed kinase, SDS-PAGE)
Purification: 5000fold

Davie, J.R.; Wynn, R.M.; Meng, M.; Huang, Y.S.; Aalund, G.; Chuang, D.T.; Lau, K.S. Expression and characterization of branched-chain alpha-ketoacid dehydrogenase kinase from the rat. Is it a histidine-protein kinase? (1995), J. Biol. Chem., 270, 19861-19867.
Organisms: Rattus norvegicus
Natural substrates and products: ATP + [3-methyl-2-oxobutanoate dehydrogenase (lipoamide)] -> ADP + [3-methyl-2-oxobutanoate dehydrogenase (lipoamide)] phosphate (phosphorylation inactivates EC 1.2.4.4)
Substrates and products: ATP + [3-methyl-2-oxobutanoate dehydrogenase (lipoamide)] -> ADP + [3-methyl-2-oxobutanoate dehydrogenase (lipoamide)] phosphate
kcat: 0.0542 s-1 for phosphate (25°C, recombinant enzyme alone); 0.475 s-1 for phosphate (25°C, reconstituted with lipoylated recombinant E2)
Source tissue: kidney
pI: 8.5 (native PAGE)
Cloning: fusion protein with maltose-binding protein
Renaturation: reconstitution with lipoylated recombinant E2

Doering, C.B.; Coursey, C.; Spangler, W.; Danner, D.J. Murine branched chain alpha-ketoacid dehydrogenase kinase; cDNA cloning, tissue distribution, and temporal expression during embryonic development (1998), Gene, 212, 213-219.
Organisms: Mus musculus, Mus musculus C57/BL6J
Protein: mouse, C57BL/6J [Mus musculus, Mus musculus C57/BL6J]
Localisation: mitochondrion [Mus musculus]
Source tissue: brain [Mus musculus]; heart [Mus musculus]; kidney [Mus musculus]; liver [Mus musculus]; lung [Mus musculus]; muscle [Mus musculus]; testis [Mus musculus]; uterus [Mus musculus]

Doering, C.B.; Danner, D.J. Expression of murine branched-chain alpha-keto acid dehydrogenase kinase (2000), Methods Enzymol., 324, 491-497.
Organisms: Mus musculus, Mus musculus C57/BL6J
Protein: mouse, C57BL/6J [Mus musculus, Mus musculus C57/BL6J]
Localisation: mitochondrion [Mus musculus]
Source tissue: brain [Mus musculus]; embryo [Mus musculus]; heart [Mus musculus]; kidney [Mus musculus]; muscle [Mus musculus]

Fujii, H.; Shimomura, Y.; Murakami, T.; Nakai, N.; Sato, T.; Suzuki, M.; Harris, R.A. Branched-chain alpha-keto acid dehydrogenase kinase content in rat skeletal muscle is decreased by endurance training (1998), Biochem. Mol. Biol. Int., 44, 1211-1216.
Organisms: Rattus norvegicus, Rattus norvegicus Sprague-Dawley
Protein: Sprague-Dawley [Rattus norvegicus, Rattus norvegicus Sprague-Dawley]
Substrates and products: ATP + [3-methyl-2-oxobutanoate dehydrogenase (lipoamide)] -> ADP + [3-methyl-2-oxobutanoate dehydrogenase (lipoamide)] phosphate [Rattus norvegicus, Rattus norvegicus Sprague-Dawley]
Source tissue: skeletal muscle (enzyme content decreases 0.7fold after running exercise for 5 weeks) [Rattus norvegicus]

Machius, M.; Chuang, J.L.; Wynn, R.M.; Tomchick, D.R.; Chuang, D.T. Structure of rat BCKD kinase: nucleotide-induced domain communication in a mitochondrial protein kinase (2001), Proc. Natl. Acad. Sci. USA, 98, 11218-11223.
Organisms: Rattus norvegicus
Protein: Bckdk (Q00972)
Substrates and products: enzyme has also ATPase activity in absence of E1
Inhibitors (-): ADP (product inhibition)
Source tissue: heart
Subunits: dimer (dimerizes through direct interaction of two opposing nucleotide-binding domains, crystallographic data)
Crystal structure: vapor diffusion method
Cloning: fusion protein with maltose-binding protein

Nakai, N.; Kobayashi, R.; Popov, K.M.; Harris, R.A.; Shimomura, Y. Determination of branched-chain alpha-keto acid dehydrogenase activity state and branched-chain alpha-keto acid dehydrogenase kinase activity and protein in mammalian tissues (2000), Methods Enzymol., 324, 48-62.
Organisms: Rattus norvegicus
Natural substrates and products: ATP + [3-methyl-2-oxobutanoate dehydrogenase (lipoamide)] -> ADP + [3-methyl-2-oxobutanoate dehydrogenase (lipoamide)] phosphate (branched-chain amino acid metabolism); ATP + [3-methyl-2-oxobutanoate dehydrogenase (lipoamide)] -> ADP + [3-methyl-2-oxobutanoate dehydrogenase (lipoamide)] phosphate (regulatory enzyme of branched-chain 2-oxoacid dehydrogenase complex); ATP + [3-methyl-2-oxobutanoate dehydrogenase (lipoamide)] -> ADP + [3-methyl-2-oxobutanoate dehydrogenase (lipoamide)] phosphate (phosphorylation inactivates EC 1.2.4.4)
Substrates and products: ATP + [3-methyl-2-oxobutanoate dehydrogenase (lipoamide)] -> ADP + [3-methyl-2-oxobutanoate dehydrogenase (lipoamide)] phosphate
Source tissue: liver (enzyme activity is 3-5fold higher in female than in male rats); skeletal muscle
pH optimum: 7.4 (assay at)
Temperature optimum: 30 °C (assay at)

Nellis, M.M.; Doering, C.B.; Kasinski, A.; Danner, D.J. Insulin increases branched-chain alpha-ketoacid dehydrogenase kinase expression in Clone 9 rat cells (2002), Am. J. Physiol., 283, E853-E860.
Organisms: Rattus norvegicus
Protein: clone 9 cells express higher amounts of the enzyme after insulin treatment
Localisation: mitochondrion
Cloning: fragments of the enzyme cloned into firefly luciferase plasmid

Obayashi, M.; Sato, Y.; Harris, R.A.; Shimomura, Y. Regulation of the activity of branched-chain 2-oxo acid dehydrogenase (BCODH) complex by binding BCODH kinase (2001), FEBS Lett., 491, 50-54.
Organisms: Rattus norvegicus
Protein: female Sprague-Dawley
Natural substrates and products: ATP + [3-methyl-2-oxobutanoate dehydrogenase (lipoamide)] -> ADP + [3-methyl-2-oxobutanoate dehydrogenase (lipoamide)] phosphate (phosphorylation inactivates EC 1.2.4.4)
Substrates and products: ATP + [3-methyl-2-oxobutanoate dehydrogenase (lipoamide)] -> ADP + [3-methyl-2-oxobutanoate dehydrogenase (lipoamide)] phosphate (tight binding to multienzyme complex is required for phosphorylation, free enzyme is inactive)
Localisation: mitochondrial matrix (2 forms: first form is bound to E2, second form is free and seems to be inactive)
Source tissue: liver